L-proline biosynthesis in Bacillus cereus (strain B4264)

Class: Amino-acid biosynthesis

Sub-pathway: L-glutamate 5-semialdehyde from L-glutamate
Step 1 of 2: Glutamate 5-kinase, gene proB (BCB4264_A2994), UniProt B7H674, EC 2.7.2.11
  L-glutamate + ATP = L-glutamyl 5-phosphate + ADP [RHEA:14877]
  Location: Cytoplasm
  Evidence for the pathway: by sequence model
Step 2 of 2: Gamma-glutamyl phosphate reductase, gene proA (BCB4264_A2993), UniProt B7H673, EC 1.2.1.41
  L-glutamate 5-semialdehyde + phosphate + NADP(+) = L-glutamyl 5-phosphate + NADPH + H(+) [RHEA:19541]
  Location: Cytoplasm
  Function: Catalyzes the NADPH-dependent reduction of L-glutamate 5-phosphate into L-glutamate 5-semialdehyde and phosphate. The product spontaneously undergoes cyclization to form 1-pyrroline-5-carboxylate.
  Evidence for the pathway: by sequence model
